methanethiosulfonate
Homo sapiens, Comparative Toxicogenomics Database, MeSH C074502

Methanethiosulfonate analog results in decreased activity of protein:
- ACHE (PMID 19714254)
